Data on one enzyme class from the literature (BRENDA) (part 1 of 7)
Reaction: triacylglycerol + H2O = diacylglycerol + a carboxylate

Enzyme: EC 3.1.1.34: lipoprotein lipase.
Class: Hydrolases > Acting on ester bonds > Carboxylic-ester hydrolases
Synonyms: More, postheparin esterase, clearing factor, diacylglycerol lipase, diglyceride lipase, postheparin lipase, diacylglycerol hydrolase, lipemia-clearing factor, LPL, heparin-releasable protein lipase, lipoprotein lipase, DAG lipase, DAGL, LIPL, LPL-D1, Burkholderia species lipoprotein lipase, BSLPL, pLPL, placental lipoprotein lipase, adipose tissue LPL
MetaCyc pathways: triacylglycerol degradation
BRENDA pathways: lipid metabolism
KEGG pathways: Glycerolipid metabolism
Protein:
- Homo sapiens, Bos taurus, Mus musculus, Rattus norvegicus, Gallus gallus, Sus scrofa, Pseudomonas sp., Cavia porcellus, Cricetulus griseus, Mustela lutreola, Oncorhynchus mykiss, Anas platyrhynchos, Cairina moschata, Sparus aurata, Mus musculus ICR, Burkholderia sp., Aspergillus niger [Augustin 1978, Davis 1992, Dichek 1993, Wong 1991, Lambert 2000, Connelly 1994, Kirchgessner 1987, Iverius 1986, Hayashi 1986, Vydelingum 1986, Bengtsson-Olivecrona 1986, Al-Jafari 1986, Friedman 1986, Gershenwald 1985, Cheng 1985, Parkin 1982, Olivecrona 1982, Becht 1980, Clegg 1979, Chung 1977, Iverius 1976, Kinnunen 1976, Fielding 1974, Bensadoun 1974, Egelrud 1972]
- further papers [Hoffmann 1996, Wang 1992, Goldberg 1986, Kheirolomoom 1993, Sato 1998, Rogers 1992, Soteriou 1993, LaDu 1991, Sato 1997, Cheng 1990, Kidani 2002, Yamamoto 2003, Kokotos 2000, Esenabhalu 2002, Lindberg 2002, Hussain 2000, Ranganathan 2000, Roh 2001, Fan 2001, Haemmerle 2002, McIlhargey 2003, Zhang 2003, Lookene 2003, Keiper 2001, Rinninger 2001]
- further papers [McCoy 2002, Xu 2003, Davies 2001, Neuger 2004, Ruge 2006, Albalat 2006, Kiens 2004, Ricart-Jane 2005, Lookene 2004, Kota 2005, Zhang 2005, Andreo 2007, Andre 2007, Albalat 2007, Griffon 2006, Dallinga-Thie 2007, Casanovas 2007, Jindrichova 2007, Kewalramani 2008, Yamashita 2008, Sakayama 2008, Takahashi 2008, Unal 2008, Chou 2008, Ricart-Jane 2008]
- further papers [Kim 2008, Boualga 2009, Chen 2009, Tory 2008, Gin 2008, Weinstein 2008, Shan 2009, Chang 2009, Pak-Dek 2008, Chen 2008, Imamura 2008, Maingrette 2008, Jensen 2008, Goldberg 2009, Davies 2008, Shearer 2008, Harris 2008, Yau 2009, Holmes 2011, Nielsen 2010, Wassef 2011, Nishitsuji 2011, Basu 2011, Donahoo 2011, Wang 2010]
- further papers [Wang 2011, Voss 2011, Shimizu 2010, Badia-Villanueva 2014, Bartelt 2013, Kersten 2014, Lee 2015, Ding 2015, Oh 2016]
- C57BL/6J mice; Mus musculus, Mus musculus C57/BL6J [Yau 2009]
- Japanese hyperlipidemic men; Homo sapiens [Kobayashi 2005]
- KY 521; Rhizopus japonicus, Rhizopus japonicus KY 521 [Aisaka 1980]
- Richardson; Oncorhynchus mykiss [Skinner 1982]
- adult male Sprague-Dawley and Wistar rats; Rattus norvegicus [Liu 2008]
- expression in transgenic rabbit; Homo sapiens [Liu 2005]
- functional deficiency of enzyme in a patient with severe hypertriglyceridemia; Homo sapiens [Murano 2005]
- guinea-pig; Cavia porcellus [Bengtsson-Olivecrona 1986, Al-Jafari 1986, Wallinder 1982, Wang 1992]
- healthy males; Homo sapiens [Jindrichova 2006]
- induction of endogenous enzyme production by dexamethasone; Bos taurus [Makoveichuk 2004]
- retinoid X receptor gamma-deficient mice, increase in activity of skeletal enzyme isoform; Mus musculus [Haugen 2004]
- transgenic animals with beta-cell-specific overexpression or inactivation of enzyme; Mus musculus [Pappan 2005]
- wild-type enzyme and mutant enzymes W382A, W390A, W393A, W394A, W393A/W394A and W114A; Bos taurus [Lookene 1997]
- A0A076L550; Planiliza haematocheilus [Wang 2018]
- lpl (A4F5E8) (European sea bass); Dicentrarchus labrax [Jose Ibanez 2008]
- LPL (P06858); Homo sapiens [Cerne 2007, Glisic 2008, Wang 2013, Hayne 2017, Bruce 2018, Reimund 2017, Mahat 2016, Zemankova 2015, Heerwagen 2018, Soendergaard 2017]
- LPL (P11151) (precursor); Bos taurus [Andreo 2007]
- Lpl (P11152); Mus musculus, Mus musculus C57BL/6J, Mus musculus BALB/c [Bruce 2018, Fu 2015]
- Lpl (P11152) (precursor); Mus musculus [Yang 2007]

References:
[Augustin 1978] Augustin, J.; Freeze, H.; Tejada, P.; Brown, W.V. A comparison of molecular properties of hepatic triglyceride lipase and lipoprotein lipase from human post-heparin plasma (1978), J. Biol. Chem., 253, 2912-2920.
[Davis 1992] Davis, R.C.; Wong, H.; Nikazy, J.; Wang, K.; Han, Q.; Schotz, M.C. Chimeras of hepatic lipase and lipoprotein lipase. Domain localization of enzyme-specific properties (1992), J. Biol. Chem., 267, 21499-21504.
[Dichek 1993] Dichek, H.L.; Parrott, C.; Ronan, R.; Brunzell, J.D.; Brewer, H.B.; Santamarina-Fojo, S. Functional characterization of a chimeric lipase genetically engineered from human lipoprotein lipase and human hepatic lipase (1993), J. Lipid Res., 34, 1393-1401.
[Wong 1991] Wong, H.; Davis, R.C.; Nikazy, J.; Seebart, K.E.; Schotz, M.C. Domain exchange: characterization of a chimeric lipase of hepatic lipase and lipoprotein lipase (1991), Proc. Natl. Acad. Sci. USA, 88, 11290-11294.
[Lambert 2000] Lambert, D.A.; Smith, L.C.; Pownall, H.; Sparrow, J.T.; Nicolas, J.P.; Gotto, A.M. Hydrolysis of phospholipids by purified milk lipoprotein lipase. Effect of apoprotein CII, CIII, A and E, and synthetic fragments (2000), Clin. Chim. Acta, 291, 19-33.
[Connelly 1994] Connelly, P.W.; Maguire, G.F.; Vezina, C.; Hegele, R.A.; Kuksis, A. Kinetics of lipolysis of very low density lipoproteins by lipoprotein lipase. Importance of particle number and noncompetitive inhibition by particles with low triglyceride content (1994), J. Biol. Chem., 269, 20554-20560.
[Lookene 1997] Lookene, A.; Groot, N.B.; Kastelein, J.J.P.; Olivecrona, G.; Bruin, T. Mutation of tryptophan residues in lipoprotein lipase. Effects on stability, immunoreactivity, and catalytic properties (1997), J. Biol. Chem., 272, 766-772.
[Kirchgessner 1987] Kirchgessner, T.G.; Svenson, K.L.; Lusis, A.J.; Schotz, M.C. The sequence of cDNA encoding lipoprotein lipase. A member of a lipase gene family (1987), J. Biol. Chem., 262, 8463-8466.
[Iverius 1986] Iverius, P.H.; Ístlund-Lindqvist, A.M. Preparation, characterization, and measurement of lipoprotein lipase (1986), Methods Enzymol., 129, 691-704.
[Hayashi 1986] Hayashi, R.; Tajima, S.; Yamamoto, A. Purification and characterization of lipoprotein lipase from human postheparin plasma and its comparison with purified bovine milk lipoprotein lipase (1986), J. Biochem., 100, 319-331.
[Vydelingum 1986] Vydelingum, N.A.; AlQuadan, F.; Kissebah, A.H.; Etienne, J. Characterization of rat adipose tissue lipoprotein lipase using a monospecific antibody (1986), Biochim. Biophys. Acta, 876, 399-412.
[Bengtsson-Olivecrona 1986] Bengtsson-Olivecrona, G.; Olivecrona, T.; Jörnvall, H. Lipoprotein lipases from cow, guinea-pig and man. Structural characterization and identification of protease-sensitive internal regions (1986), Eur. J. Biochem., 161, 281-288.
[Al-Jafari 1986] Al-Jafari, A.A.; Chyer, A. The lipoprotein lipase of white adipose tissue. Studies on the intracellular distribution of the adipocyte-associated enzyme (1986), Biochem. J., 236, 749-756.
[Friedman 1986] Friedman, G.; Chajek-Shaul, T.; Etienne, J.; Stein, O.; Stein, Y. Characterization of the lipoprotein lipase in the functional pool of rat heart by immunoblotting (1986), Biochim. Biophys. Acta, 875, 379-399.
[Gershenwald 1985] Gershenwald, J.E.; Bensadoun, A.; Saluja, A. Monoclonal antibodies to avian lipoprotein lipase. Purification of the enzyme by immunoaffinity chromatography (1985), Biochim. Biophys. Acta, 836, 286-295.
[Cheng 1985] Cheng, C.F.; Bensadoun, A.; Bersot, T.; Hsu, J.S.; Melford, K.H. Purification and characterization of human lipoprotein lipase and hepatic triglyceride lipase. Reactivity with monoclonal antibodies to hepatic triglyceride lipase (1985), J. Biol. Chem., 260, 10720-10727.
[Parkin 1982] Parkin, S.M.; Speake, B.K.; Robinson, D.S. Purification and characterization of rat adipose tissue lipoprotein lipase (1982), Biochem. J., 207, 485-495.
[Skinner 1982] Skinner, E.R.; Youssef, A.M. The characterization of lipoprotein lipase isolated from the post-heparin plasma of the rainbow trout, Salmo gairdneri Richardson (1982), Biochem. J., 203, 727-734.
[Olivecrona 1982] Olivecrona, T.; Bengtsson, G.; Osborne, J.C. Molecular properties of lipoprotein lipase. Effects of limited trypsin digestion on molecular weight and secondary structure (1982), Eur. J. Biochem., 124, 629-633.
[Wallinder 1982] Wallinder, L.; Bengtsson, G.; Olivecrona, T. Purification and properties of lipoprotein lipase in guinea pig milk (1982), Biochim. Biophys. Acta, 711, 107-113.
[Becht 1980] Becht, I.; Schrecker, O.; Klose, G.; Greten, H. Purification of human plasma lipoprotein lipase (1980), Biochim. Biophys. Acta, 620, 583-591.
[Aisaka 1980] Aisaka, K.; Terada, O. Purification and properties of lipoprotein lipase from Rhizopus japonicus (1980), Agric. Biol. Chem., 44, 799-805.
[Clegg 1979] Clegg, R.A. Lipoprotein lipase in lactating rat mammary tissue: purification, characterization and surface location on isolated mammary cells [proceedings (1979), Biochem. Soc. Trans., 7, 1053-1054.
[Chung 1977] Chung, J.; Scanu, A.M. Isolation, molecular properties, and kinetic characterization of lipoprotein lipase from rat heart (1977), J. Biol. Chem., 252, 4202-4209.
[Iverius 1976] Iverius, P.H.; Ístlund-Lindqvist, A.M. Lipoprotein lipase from bovine milk. Isolation procedure, chemical characterization, and molecular weight analysis (1976), J. Biol. Chem., 251, 7791-7795.
[Kinnunen 1976] Kinnunen, P.K.J.; Huttunen, J.K.; Ehnholm, C. Properties of purified bovine milk lipoprotein lipase (1976), Biochim. Biophys. Acta, 450, 342-351.
[Fielding 1974] Fielding, C.J.; Higgins, J.M. Lipoprotein lipase: comparative properties of the membrane-supported and solubilized enzyme species (1974), Biochemistry, 13, 4324-4330.
[Bensadoun 1974] Bensadoun, A.; Ehnholm, C.; Steinberg, D.; Brown, W.V. Purification and characterization of lipoprotein lipase from pig adipose tissue (1974), J. Biol. Chem., 249, 2220-2227.
[Egelrud 1972] Egelrud, T.; Olivecrona, T. The purification of a lipoprotein lipase from bovine skim milk (1972), J. Biol. Chem., 247, 6212-6217.
[Hoffmann 1996] Hoffmann, M.H.; Stoffel, W. Construction and functional characterization of recombinant fusion proteins of human lipoprotein lipase and apolipoprotein CII (1996), Eur. J. Biochem., 237, 545-552.
[Wang 1992] Wang, C.S.; Hartsuck, J.; McConathy, J. Structure and functional properties of lipoprotein lipase (1992), Biochim. Biophys. Acta, 1123, 1-17.
[Goldberg 1986] Goldberg, I.J.; Blaner, W.S.; Goodman, D.S. Immunologic and enzymatic comparisons between human and bovine lipoprotein lipase (1986), Arch. Biochem. Biophys., 244, 580-584.
[Kheirolomoom 1993] Kheirolomoom, A.; Yoshida, K.; Katoh, S.; Sada, E. Effects of reconstitution of membrane-bound lipoprotein lipase and dispersity of substrate on its reaction characteristics (1993), J. Ferment. Bioeng., 75, 178-181.
[Sato 1998] Sato, K.; Suzuki, K.; Akiba, Y. Species differences in substrate specificity of lipoprotein lipase purified from chicken and rats (1998), Comp. Biochem. Physiol. A, 119, 569-573.
[Rogers 1992] Rogers, M.P.; Dale, A.; Etienne, J.; Younan, S. Lipoprotein lipase in heart and myocytes: characteristics with intralipid as substrate (1992), Comp. Biochem. Physiol. B, 101, 327-331.
[Soteriou 1993] Soteriou, A.; Cryer, A. Purification and characterization of lipoprotein lipase from the white adipose, skeletal muscle, cardiac muscle, mammary gland and lung tissues of the rat (1993), Int. J. Biochem., 25, 1483-1490.
[LaDu 1991] LaDu, M.J.; Schultz, C.J.; Essig, D.A.; Palmer, W.K. Characterization of serum-stimulated lipoprotein lipase from bovine heart (1991), Int. J. Biochem., 23, 405-411.
[Sato 1997] Sato, K.; Akiba, Y.; Horiguchi, M. Species differences between chickens and rats in chemical properties of adipopse tissue lipoprotein lipase (1997), Comp. Biochem. Physiol. A, 118, 855-858.
[Cheng 1990] Cheng, Q.; Blackett, P.; Jackson, K.W.; McConathy, W.J.; Wang, C.S. C-terminal domain of apolipoprotein CII as both activator and competitive inhibitor of lipoprotein lipase (1990), Biochem. J., 269, 403-407.
[Kidani 2002] Kidani, T.; Sakayama, K.; Masuno, H.; Takubo, N.; Matsuda, Y.; Okuda, H.; Yamamoto, H. Active-dimeric form of lipoprotein lipase increases in the adipose tissue of patients with rheumatoid arthritis treated with prednisolone (2002), Biochim. Biophys. Acta, 1584, 31-36.
[Yamamoto 2003] Yamamoto, M.; Morita, S.Y.; Kumon, M.; Kawabe, M.; Nishitsuji, K.; Saito, H.; Vertut-Doi, A.; Nakano, M.; Handa, T. Effects of plasma apolipoproteins on lipoprotein lipase-mediated lipolysis of small and large lipid emulsions (2003), Biochim. Biophys. Acta, 1632, 31-39.
[Kokotos 2000] Kokotos, G.; Kotsovolou, S.; Constantinou-Kokotou, V.; Wu, G.; Olivecrona, G. Inhibition of lipoprotein lipase by alkanesulfonyl fluorides (2000), Bioorg. Med. Chem. Lett., 10, 2803-2806.
[Esenabhalu 2002] Esenabhalu, V.E.; Cerimagic, M.; Malli, R.; Osibow, K.; Levak-Frank, S.; Frieden, M.; Sattler, W.; Kostner, G.M.; Zechner, R.; Graier, W.F. Tissue-specific expression of human lipoprotein lipase in the vascular system affects vascular reactivity in transgenic mice (2002), Br. J. Pharmacol., 135, 143-154.
[Lindberg 2002] Lindberg, A.; Olivecrona, G. Lipoprotein lipase from rainbow trout differs in several respects from the enzyme in mammals (2002), Gene, 292, 213-223.
[Hussain 2000] Hussain, M.M.; Obunike, J.C.; Shaheen, A.; Hussain, M.J.; Shelness, G.S.; Goldberg, I.J. High affinity binding between lipoprotein lipase and lipoproteins involves multiple ionic and hydrophobic interactions, does not require enzyme activity, and is modulated by glycosaminoglycans (2000), J. Biol. Chem., 275, 29324-29330.
[Ranganathan 2000] Ranganathan, G.; Li, C.; Kern, P.A. The translational regulation of lipoprotein lipase in diabetic rats involves the 3'-untranslated region of the lipoprotein lipase mRNA (2000), J. Biol. Chem., 275, 40986-40991.
[Roh 2001] Roh, C.; Roduit, R.; Thorens, B.; Fried, S.; Kandror, K.V. Lipoprotein lipase and leptin are accumulated in different secretory compartments in rat adipocytes (2001), J. Biol. Chem., 276, 35990-35994.
[Fan 2001] Fan, J.; Unoki, H.; Kojima, N.; Sun, H.; Shimoyamada, H.; Deng, H.; Okazaki, M.; Shikama, H.; Yamada, N.; Watanabe, T. Overexpression of lipoprotein lipase in transgenic rabbits inhibits diet-induced hypercholesterolemia and atherosclerosis (2001), J. Biol. Chem., 276, 40071-40079.
[Haemmerle 2002] Haemmerle, G.; Zimmermann, R.; Strauss, J.G.; Kratky, D.; Riederer, M.; Knipping, G.; Zechner, R. Hormone-sensitive lipase deficiency in mice changes the plasma lipid profile by affecting the tissue-specific expression pattern of lipoprotein lipase in adipose tissue and muscle (2002), J. Biol. Chem., 277, 12946-12952.
[McIlhargey 2003] McIlhargey, T.L.; Yang, Y.; Wong, H.; Hill, J.S. Identification of a lipoprotein lipase cofactor-binding site by chemical cross-linking and transfer of apolipoprotein C-II-responsive lipolysis from lipoprotein lipase to hepatic lipase (2003), J. Biol. Chem., 278, 23027-23035.
[Zhang 2003] Zhang, L.; Wu, G.; Tate, C.G.; Lookene, A.; Olivecrona, G. Calreticulin promotes folding/dimerization of human lipoprotein lipase expressed in insect cells (sf21) (2003), J. Biol. Chem., 278, 29344-29351.
[Lookene 2003] Lookene, A.; Zhang, L.; Tougu, V.; Olivecrona, G. 1,1'-bis(anilino)-4-,4'-bis(naphtalene)-8,8'-disulfonate acts as an inhibitor of lipoprotein lipase and competes for binding with apolipoprotein CII (2003), J. Biol. Chem., 278, 37183-37194.
[Keiper 2001] Keiper, T.; Schneider, J.G.; Dugi, K.A. Novel site in lipoprotein lipase (LPL415-438) essential for substrate interaction and dimer stability (2001), J. Lipid Res., 42, 1180-1186.
[Rinninger 2001] Rinninger, F.; Brundert, M.; Brosch, I.; Donarski, N.; Budzinski, R.M.; Greten, H. Lipoprotein lipase mediates an increase in selective uptake of HDL-associated cholesteryl esters by cells in culture independent of scavenger receptor BI (2001), J. Lipid Res., 42, 1740-1751.
[McCoy 2002] McCoy, M.G.; Sun, G.S.; Marchadier, D.; Maugeais, C.; Glick, J.M.; Rader, D.J. Characterization of the lipolytic activity of endothelial lipase (2002), J. Lipid Res., 43, 921-929.
[Xu 2003] Xu, X.; Storkson, J.; Kim, S.; Sugimoto, K.; Park, Y.; Pariza, M.W. Short-term intake of conjugated linoleic acid inhibits lipoprotein lipase and glucose metabolism but does not enhance lipolysis in mouse adipose tissue (2003), J. Nutr., 133, 663-667.
[Davies 2001] Davies, P.J.; Berry, S.A.; Shipley, G.L.; Eckel, R.H.; Hennuyer, N.; Crombie, D.L.; Ogilvie, K.M.; Peinado-Onsurbe, J.; Fievet, C.; Leibowitz, M.D.; Heyman, R.A.; Auwerx, J. Metabolic effects of rexinoids: tissue-specific regulation of lipoprotein lipase activity (2001), Mol. Pharmacol., 59, 170-176.
[Murano 2005] Murano, T.; Sako, T.; Oikawa, S.; Shirai, K. The recovery of dysfunctional lipoprotein lipase (Asp204-Glu) activity by modification of substrate (2005), Atherosclerosis, 183, 101-107.
[Makoveichuk 2004] Makoveichuk, E.; Castel, S.; Vilaro, S.; Olivecrona, G. Lipoprotein lipase-dependent binding and uptake of low density lipoproteins by THP-1 monocytes and macrophages: possible involvement of lipid rafts (2004), Biochim. Biophys. Acta, 1686, 37-49.
[Neuger 2004] Neuger, L.; Vilaro, S.; Lopez-Iglesias, C.; Gupta, J.; Olivecrona, T.; Olivecrona, G. Effects of heparin on the uptake of lipoprotein lipase in rat liver (2004), BMC Physiol., 4, 13.
[Haugen 2004] Haugen, B.R.; Jensen, D.R.; Sharma, V.; Pulawa, L.K.; Hays, W.R.; Krezel, W.; Chambon, P.; Eckel, R.H. Retinoid X receptor gamma-deficient mice have increased skeletal muscle lipoprotein lipase activity and less weight gain when fed a high-fat diet (2004), Endocrinology, 145, 3679-3685.
[Ruge 2006] Ruge, T.; Sukonina, V.; Myrnas, T.; Lundgren, M.; Eriksson, J.W.; Olivecrona, G. Lipoprotein lipase activity/mass ratio is higher in omental than in subcutaneous adipose tissue (2006), Eur. J. Clin. Invest., 36, 16-21.
[Albalat 2006] Albalat, A.; Sanchez-Gurmaches, J.; Gutierrez, J.; Navarro, I. Regulation of lipoprotein lipase activity in rainbow trout (Oncorhynchus mykiss) tissues (2006), Gen. Comp. Endocrinol., 146, 226-235.
[Kobayashi 2005] Kobayashi, J.; Kusunoki, M.; Murase, Y.; Kawashiri, M.; Higashikata, T.; Miwa, K.; Katsuda, S.; Takata, M.; Asano, A.; Nohara, A.; Inazu, A.; Mabuchi, H. Relationship of lipoprotein lipase and hepatic triacylglycerol lipase activity to serum adiponectin levels in Japanese hyperlipidemic men (2005), Horm. Metab. Res., 37, 505-509.
[Kiens 2004] Kiens, B.; Roepstorff, C.; Glatz, J.F.; Bonen, A.; Schjerling, P.; Knudsen, J.; Nielsen, J.N. Lipid-binding proteins and lipoprotein lipase activity in human skeletal muscle: influence of physical activity and gender (2004), J. Appl. Physiol., 97, 1209-1218.
[Ricart-Jane 2005] Ricart-Jane, D.; Cejudo-Martin, P.; Peinado-Onsurbe, J.; Lopez-Tejero, M.D.; Llobera, M. Changes in lipoprotein lipase modulate tissue energy supply during stress (2005), J. Appl. Physiol., 99, 1343-1351.
[Lookene 2004] Lookene, A.; Zhang, L.; Hultin, M.; Olivecrona, G. Rapid subunit exchange in dimeric lipoprotein lipase and properties of the inactive monomer (2004), J. Biol. Chem., 279, 49964-49972.
[Kota 2005] Kota, R.S.; Ramana, C.V.; Tenorio, F.A.; Enelow, R.I.; Rutledge, J.C. Differential effects of lipoprotein lipase on tumor necrosis factor-alpha and interferon-gamma-mediated gene expression in human endothelial cells (2005), J. Biol. Chem., 280, 31076-31084.
[Zhang 2005] Zhang, L.; Lookene, A.; Wu, G.; Olivecrona, G. Calcium triggers folding of lipoprotein lipase into active dimers (2005), J. Biol. Chem., 280, 42580-42591.
[Pappan 2005] Pappan, K.L.; Pan, Z.; Kwon, G.; Marshall, C.A.; Coleman, T.; Goldberg, I.J.; McDaniel, M.L.; Semenkovich, C.F. Pancreatic beta-cell lipoprotein lipase independently regulates islet glucose metabolism and normal insulin secretion (2005), J. Biol. Chem., 280, 9023-9029.
[Liu 2005] Liu, E.; Kitajima, S.; Higaki, Y.; Morimoto, M.; Sun, H.; Watanabe, T.; Yamada, N.; Fan, J. High lipoprotein lipase activity increases insulin sensitivity in transgenic rabbits (2005), Metabolism, 54, 132-138.
[Jindrichova 2006] Jindrichova, E.; Kratochvilova, S.; Kovar, J. Glucose administration downregulates lipoprotein lipase activity in vivo. A study using repeated intravenous fat tolerance test (2006), Physiol. Res., 0, 1-19.
[Andreo 2007] Andreo, U.; Maillard, P.; Kalinina, O.; Walic, M.; Meurs, E.; Martinot, M.; Marcellin, P.; Budkowska, A. Lipoprotein lipase mediates hepatitis C virus (HCV) cell entry and inhibits HCV infection (2007), Cell. Microbiol., 9, 2445-2456.
[Andre 2007] Andre, J.M.; Guy, G.; Gontier-Latonnelle, K.; Bernadet, M.D.; Davail, B.; Hoo-Paris, R.; Davail, S. Influence of lipoprotein-lipase activity on plasma triacylglycerol concentration and lipid storage in three genotypes of ducks (2007), Comp. Biochem. Physiol. A, 148A, 899-902.
[Albalat 2007] Albalat, A.; Saera-Vila, A.; Capilla, E.; Gutierrez, J.; Perez-Sanchez, J.; Navarro, I. Insulin regulation of lipoprotein lipase (LPL) activity and expression in gilthead sea bream (Sparus aurata) (2007), Comp. Biochem. Physiol. B, 148B, 151-159.
[Cerne 2007] Cerne, D.; Melkic, E.; Trost, Z.; Sok, M.; Marc, J. Lipoprotein lipase activity and gene expression in lung cancer and in adjacent noncancer lung tissue (2007), Exp. Lung Res., 33, 217-225.
[Yang 2007] Yang, J.Y.; Koo, J.H.; Yoon, H.Y.; Lee, J.H.; Park, B.H.; Kim, J.S.; Chi, M.S.; Park, J.W. Effect of scopoletin on lipoprotein lipase activity in 3T3-L1 adipocytes (2007), Int. J. Mol. Med., 20, 527-531.
[Griffon 2006] Griffon, N.; Budreck, E.C.; Long, C.J.; Broedl, U.C.; Marchadier, D.H.; Glick, J.M.; Rader, D.J. Substrate specificity of lipoprotein lipase and endothelial lipase: studies of lid chimeras (2006), J. Lipid Res., 47, 1803-1811.
[Dallinga-Thie 2007] Dallinga-Thie, G.M.; Zonneveld-de Boer, A.J.; van Vark-van der Zee, L.C.; van Haperen, R.; van Gent, T.; Jansen, H.; De Crom, R.; van Tol, A. Appraisal of hepatic lipase and lipoprotein lipase activities in mice (2007), J. Lipid Res., 48, 2788-2791.
[Casanovas 2007] Casanovas, A.; Parramon, N.; de la Cruz, F.; Andres, O.; Terencio, J.; Lopez-Tejero, M.D.; Llobera, M. Retroperitoneal white adipose tissue lipoprotein lipase activity is rapidly down-regulated in response to acute stress (2007), J. Lipid Res., 48, 863-868.
[Jindrichova 2007] Jindrichova, E.; Kratochvilova, S.; Kovar, J. Glucose administration downregulates lipoprotein lipase activity in vivo: a study using repeated intravenous fat tolerance test (2007), Physiol. Res., 56, 175-181.
[Kewalramani 2008] Kewalramani, G.; Puthanveetil, P.; Kim, M.S.; Wang, F.; Lee, V.; Hau, N.; Beheshti, E.; Ng, N.; Abrahani, A.; Rodrigues, B. Acute dexamethasone-induced increase in cardiac lipoprotein lipase requires activation of both Akt and stress kinases (2008), Am. J. Physiol. Endocrinol. Metab., 295, E137-E147.
[Yamashita 2008] Yamashita, H.; Bharadwaj, K.G.; Ikeda, S.; Park, T.S.; Goldberg, I.J. Cardiac metabolic compensation to hypertension requires lipoprotein lipase (2008), Am. J. Physiol. Endocrinol. Metab., 295, E705-E713.
[Sakayama 2008] Sakayama, K.; Kidani, T.; Tanji, N.; Yamamoto, H.; Masuno, H. The synthesis and activity of lipoprotein lipase in the subcutaneous adipose tissue of patients with musculoskeletal sarcomas (2008), Anticancer Res., 28, 2081-2086.
[Takahashi 2008] Takahashi, M.; Hiyama, Y.; Yokoyama, M.; Yu, S.; Hu, Y.; Melford, K.; Bensadoun, A.; Goldberg, I.J. In vivo arterial lipoprotein lipase expression augments inflammatory responses and impairs vascular dilatation (2008), Arterioscler. Thromb. Vasc. Biol., 28, 455-462.
[Unal 2008] Unal, R.; Pokrovskaya, I.; Tripathi, P.; Monia, B.P.; Kern, P.A.; Ranganathan, G. Translational regulation of lipoprotein lipase in adipocytes: depletion of cellular protein kinase Calpha activates binding of the C subunit of protein kinase A to the 3-untranslated region of the lipoprotein lipase mRNA (2008), Biochem. J., 413, 315-322.
[Chou 2008] Chou, Y.C.; Tsai, Y.C.; Chen, C.M.; Chen, S.M.; Lee, J.A. Determination of lipoprotein lipase activity in post heparin plasma of streptozotocin-induced diabetic rats by high-performance liquid chromatography with fluorescence detection (2008), Biomed. Chromatogr., 22, 502-510.
[Ricart-Jane 2008] Ricart-Jane, D.; Casanovas, A.; Jane, N.; Gonzalez, M.A.; Buira-Morell, I.; Ribera, J.; Llobera, M.; Lopez-Tejero, M.D. Nitric oxide and the release of lipoprotein lipase from white adipose tissue (2008), Cell. Physiol. Biochem., 22, 525-530.
[Kim 2008] Kim, M.S.; Wang, F.; Puthanveetil, P.; Kewalramani, G.; Hosseini-Beheshti, E.; Ng, N.; Wang, Y.; Kumar, U.; Innis, S.; Proud, C.G.; Abrahani, A.; Rodrigues, B. Protein kinase D is a key regulator of cardiomyocyte lipoprotein lipase secretion after diabetes (2008), Circ. Res., 103, 252-260.
[Jose Ibanez 2008] Jose Ibanez, A.; Peinado-Onsurbe, J.; Sanchez, E.; Cerda-Reverter, J.M.; Prat, F. Lipoprotein lipase (LPL) is highly expressed and active in the ovary of European sea bass (Dicentrarchus labrax L.), during gonadal development (2008), Comp. Biochem. Physiol. A, 150, 347-354.
[Boualga 2009] Boualga, A.; Prost, J.; Taleb-Senouci, D.; Krouf, D.; Kharoubi, O.; Lamri-Senhadji, M.; Belleville, J.; Bouchenak, M. Purified chickpea or lentil proteins impair VLDL metabolism and lipoprotein lipase activity in epididymal fat, but not in muscle, compared to casein, in growing rats (2009), Eur. J. Nutr., 48, 162-169.
[Chen 2009] Chen, P.; Jou, Y.S.; Fann, C.S.; Chen, J.W.; Chung, C.M.; Lin, C.Y.; Wu, S.Y.; Kang, M.J.; Chen, Y.C.; Jong, Y.S.; Lo, H.M.; Kang, C.S.; Chen, C.C.; Chang, H.C.; Huang, N.K.; Wu, Y.L.; Pan, W.H. Lipoprotein lipase variants associated with an endophenotype of hypertension: hypertension combined with elevated triglycerides (2009), Hum. Mutat., 30, 49-55.
[Tory 2008] Tory, R.; Sachs-Barrable, K.; Hill, J.S.; Wasan, K.M. Cyclosporine A and rapamycin induce in vitro cholesteryl ester transfer protein activity, and suppress lipoprotein lipase activity in human plasma (2008), Int. J. Pharm., 358, 219-223.
[Gin 2008] Gin, P.; Yin, L.; Davies, B.S.; Weinstein, M.M.; Ryan, R.O.; Bensadoun, A.; Fong, L.G.; Young, S.G.; Beigneux, A.P. The acidic domain of GPIHBP1 is important for the binding of lipoprotein lipase and chylomicrons (2008), J. Biol. Chem., 283, 29554-29562.
[Weinstein 2008] Weinstein, M.M.; Yin, L.; Beigneux, A.P.; Davies, B.S.; Gin, P.; Estrada, K.; Melford, K.; Bishop, J.R.; Esko, J.D.; Dallinga-Thie, G.M.; Fong, L.G.; Bensadoun, A.; Young, S.G. Abnormal patterns of lipoprotein lipase release into the plasma in GPIHBP1-deficient mice (2008), J. Biol. Chem., 283, 34511-34518.
[Shan 2009] Shan, L.; Yu, X.C.; Liu, Z.; Hu, Y.; Sturgis, L.T.; Miranda, M.L.; Liu, Q. The angiopoietin-like proteins ANGPTL3 and ANGPTL4 inhibit lipoprotein lipase activity through distinct mechanisms (2009), J. Biol. Chem., 284, 1419-1424.
[Chang 2009] Chang, Y.T.; Chang, M.C.; Su, T.C.; Liang, P.C.; Su, Y.N.; Kuo, C.H.; Wei, S.C.; Wong, J.M. Lipoprotein lipase mutation S447X associated with pancreatic calcification and steatorrhea in hyperlipidemic pancreatitis (2009), J. Clin. Gastroenterol., 43, 591-596.
[Pak-Dek 2008] Pak-Dek, M.S.; Abdul-Hamid, A.; Osman, A.; Soh, C.S. Inhibitory effect of Morinda citrifolia L. on lipoprotein lipase activity (2008), J. Food Sci., 73, C595-C598.
[Chen 2008] Chen, G.; Luo, Y.; Ji, B.; Li, B.; Guo, Y.; Li, Y.; Su, W.; Xiao, Z. Effect of polysaccharide from Auricularia auricula on blood lipid metabolism and lipoprotein lipase activity of ICR mice fed a cholesterol-enriched diet (2008), J. Food Sci., 73, H103-H108.
[Imamura 2008] Imamura, S.; Kobayashi, J.; Nakajima, K.; Sakasegawa, S.; Nohara, A.; Noguchi, T.; Kawashiri, M.A.; Inazu, A.; Deeb, S.S.; Mabuchi, H.; Brunzell, J.D. A novel method for measuring human lipoprotein lipase and hepatic lipase activities in postheparin plasma (2008), J. Lipid Res., 49, 1431-1437.
[Maingrette 2008] Maingrette, F.; Li, L.; Renier, G. C-reactive protein enhances macrophage lipoprotein lipase expression (2008), J. Lipid Res., 49, 1926-1935.
[Jensen 2008] Jensen, D.R.; Knaub, L.A.; Konhilas, J.P.; Leinwand, L.A.; MacLean, P.S.; Eckel, R.H. Increased thermoregulation in cold-exposed transgenic mice overexpressing lipoprotein lipase in skeletal muscle: an avian phenotype? (2008), J. Lipid Res., 49, 870-879.
[Goldberg 2009] Goldberg, I.G.; Eckel, R.H.; Abumrad, N.A. Regulation of fatty acid uptake into tissues: lipoprotein lipase- and CD36-mediated pathways (2009), J. Lipid Res., 50, S86-S90.
[Davies 2008] Davies, B.S.; Waki, H.; Beigneux, A.P.; Farber, E.; Weinstein, M.M.; Wilpitz, D.C.; Tai, L.J.; Evans, R.M.; Fong, L.G.; Tontonoz, P.; Young, S.G. The expression of GPIHBP1, an endothelial cell binding site for lipoprotein lipase and chylomicrons, is induced by peroxisome proliferator-activated receptor-gamma (2008), Mol. Endocrinol., 22, 2496-2504.
[Shearer 2008] Shearer, G.C.; Newman, J.W. Lipoprotein lipase releases esterified oxylipins from very low-density lipoproteins (2008), Prostaglandins Leukot. Essent. Fatty Acids, 79, 215-222.
[Glisic 2008] Glisic, S.; Arrigo, P.; Alavantic, D.; Perovic, V.; Prljic, J.; Veljkovic, N. Lipoprotein lipase: A bioinformatics criterion for assessment of mutations as a risk factor for cardiovascular disease (2008), Proteins Struct. Funct. Bioinform., 70, 855-862.
[Harris 2008] Harris, S.M.; Harvey, E.J.; Hughes, T.R.; Ramji, D.P. The interferon- -mediated inhibition of lipoprotein lipase gene transcription in macrophages involves casein kinase 2- and phosphoinositide-3-kinase-mediated regulation of transcription factors Sp1 and Sp3 (2008), Cell. Signal., 20, 2296-2301.
[Yau 2009] Yau, M.H.; Wang, Y.; Lam, K.S.; Zhang, J.; Wu, D.; Xu, A. A highly conserved motif within the NH2-terminal coiled-coil domain of angiopoietin-like protein 4 confers its inhibitory effects on lipoprotein lipase by disrupting the enzyme dimerization (2009), J. Biol. Chem., 284, 11942-11952.
[Liu 2008] Liu, L.; Heneghan, J.F.; Michael, G.J.; Stanish, L.F.; Egertova, M.; Rittenhouse, A.R. L- and N-current but not M-current inhibition by M1 muscarinic receptors requires DAG lipase activity (2008), J. Cell. Physiol., 216, 91-100.
[Holmes 2011] Holmes, R.S.; Vandeberg, J.L.; Cox, L.A. Comparative studies of vertebrate lipoprotein lipase: a key enzyme of very low density lipoprotein metabolism (2011), Comp. Biochem. Physiol. D, 6, 224-234.
[Nielsen 2010] Nielsen, J.; Lindegaard, M.; Friis-Hansen, L.; Almstrup, K.; Leffers, H.; Nielsen, L.; Rajpert-De Meyts, E. Lipoprotein lipase and endothelial lipase in human testis and in germ cell neoplasms (2010), Int. J. Androl., 33, e207-e215.
[Wassef 2011] Wassef, L.; Quadro, L. Uptake of dietary retinoids at the maternal-fetal barrier: in vivo evidence for the role of lipoprotein lipase and alternative pathways (2011), J. Biol. Chem., 286, 32198-32207.
[Nishitsuji 2011] Nishitsuji, K.; Hosono, T.; Uchimura, K.; Michikawa, M. Lipoprotein lipase is a novel amyloid beta (Abeta)-binding protein that promotes glycosaminoglycan-dependent cellular uptake of Abeta in astrocytes (2011), J. Biol. Chem., 286, 6393-6401.
[Basu 2011] Basu, D.; Manjur, J.; Jin, W. Determination of lipoprotein lipase activity using a novel fluorescent lipase assay (2011), J. Lipid Res., 52, 826-832.
[Donahoo 2011] Donahoo, W.T.; Stob, N.R.; Ammon, S.; Levin, N.; Eckel, R.H. Leptin increases skeletal muscle lipoprotein lipase and postprandial lipid metabolism in mice (2011), Metab. Clin. Exp., 60, 438-443.
[Wang 2010] Wang, X.; Sun, W.; Xu, E. The expression and activity of brain lipoprotein lipase is increased after acute cerebral ischemia-reperfusion in rats (2010), Neuropathology, 30, 131-139.
[Wang 2011] Wang, Y.; Tong, J.; Li, S.; Zhang, R.; Chen, L.; Wang, Y.; Zheng, M.; Wang, M.; Liu, G.; Dai, Y.; Zhao, Y.; Li, N. Over-expression of human lipoprotein lipase in mouse mammary glands leads to reduction of milk triglyceride and delayed growth of suckling pups (2011), PLoS ONE, 6, e20895.
[Voss 2011] Voss, C.V.; Davies, B.S.; Tat, S.; Gin, P.; Fong, L.G.; Pelletier, C.; Mottler, C.D.; Bensadoun, A.; Beigneux, A.P.; Young, S.G. Mutations in lipoprotein lipase that block binding to the endothelial cell transporter GPIHBP1 (2011), Proc. Natl. Acad. Sci. USA, 108, 7980-7984.
[Shimizu 2010] Shimizu, Y.; Hishiki, T.; Sugiyama, K.; Ogawa, K.; Funami, K.; Kato, A.; Ohsaki, Y.; Fujimoto, T.; Takaku, H.; Shimotohno, K. Lipoprotein lipase and hepatic triglyceride lipase reduce the infectivity of hepatitis C virus (HCV) through their catalytic activities on HCV-associated lipoproteins (2010), Virology, 407, 152-159.
[Badia-Villanueva 2014] Badia-Villanueva, M.; Carulla, P.; Carrascal, M.; Abian, J.; Llobera, M.; Casanovas, A.; Dolores Lopez-Tejero, M. Lipoprotein lipase isoelectric point isoforms in humans (2014), Biochem. Biophys. Res. Commun., 445, 480-485.
[Bartelt 2013] Bartelt, A.; Weigelt, C.; Cherradi, M.L.; Niemeier, A.; Toedter, K.; Heeren, J.; Scheja, L. Effects of adipocyte lipoprotein lipase on de novo lipogenesis and white adipose tissue browning (2013), Biochim. Biophys. Acta, 1831, 934-942.
[Kersten 2014] Kersten, S. Physiological regulation of lipoprotein lipase (2014), Biochim. Biophys. Acta, 1841, 919-933.
[Wang 2013] Wang, Z.; Li, S.; Sun, L.; Fan, J.; Liu, Z. Comparative analyses of lipoprotein lipase, hepatic lipase, and endothelial lipase, and their binding properties with known inhibitors (2013), PLoS ONE, 8, e72146.
[Lee 2015] Lee, J.; Oh, Y.; Choi, Y.; Choi, E.; Kim, K.; Park, J.; Kim, M. Dynamic kinetic resolution of diarylmethanols with an activated lipoprotein lipase (2015), ACS Catal., 5, 683-689 .
[Wang 2018] Wang, A.; Yang, W.; Liu, F.; Wang, Z.; Cang, P.; Yin, X.; Yu, Y.; Qiao, G.; Ni, J. Cloning and characterization of lipoprotein lipase (LPL) and the effects of dietary lipid levels on the expression of LPL in the redlip mullet (Liza haematocheila) (2018), Aquacult. Nutr., 24, 832-841 .
[Hayne 2017] Hayne, C.K.; Lafferty, M.J.; Eglinger, B.J.; Kane, J.P.; Neher, S.B. Biochemical analysis of the lipoprotein lipase truncation variant, LPLS447X, reveals increased lipoprotein uptake (2017), Biochemistry, 56, 525-533 .
[Ding 2015] Ding, Y.; Ni, X.; Gu, M.; Li, S.; Huang, H.; Hu, Y. Knoevenagel condensation of aromatic aldehydes with active methylene compounds catalyzed by lipoprotein lipase (2015), Catal. Commun., 64, 101-104 .
[Bruce 2018] Bruce, K.D.; Gorkhali, S.; Given, K.; Coates, A.M.; Boyle, K.E.; Macklin, W.B.; Eckel, R.H. Lipoprotein lipase is a feature of alternatively-activated microglia and may facilitate lipid uptake in the CNS during demyelination (2018), Front. Mol. Neurosci., 11, 57 .
[Reimund 2017] Reimund, M.; Kovrov, O.; Olivecrona, G.; Lookene, A. Lipoprotein lipase activity and interactions studied in human plasma by isothermal titration calorimetry (2017), J. Lipid Res., 58, 279-288 .
[Oh 2016] Oh, Y.; Choi, Y.; Yun, I.; Lee, E.; Kim, K.; Kim, M. Nearly aqueous-like activity of lipoprotein lipase treated with glucose-headed surfactant in organic solvent (2016), J. Mol. Catal. B, 134, 148-153 .
[Mahat 2016] Mahat, B.; Chasse, E.; Mauger, J.F.; Imbeault, P. Effects of acute hypoxia on human adipose tissue lipoprotein lipase activity and lipolysis (2016), J. Transl. Med., 14, 212 .
[Zemankova 2015] Zemankova, K.; Makoveichuk, E.; Vlasakova, Z.; Olivecrona, G.; Kovar, J. Acute alcohol consumption downregulates lipoprotein lipase activity in vivo (2015), Metab. Clin. Exp., 64, 1592-1596 .
[Heerwagen 2018] Heerwagen, M.J.R.; Gumina, D.L.; Hernandez, T.L.; Van Pelt, R.E.; Kramer, A.W.; Janssen, R.C.; Jensen, D.R.; Powell, T.L.; Friedman, J.E.; Winn, V.D.; Barbour, L.A. Placental lipoprotein lipase activity is positively associated with newborn adiposity (2018), Placenta, 64, 53-60 .
[Soendergaard 2017] Soendergaard, E.; Andersen, I.R.; Soerensen, L.P.; Gormsen, L.C.; Nielsen, S. Lipoprotein lipase activity does not predict very low-density lipoprotein-triglyceride fatty acid oxidation during exercise (2017), Scand. J. Med. Sci. Sports, 27, 474-481 .
[Fu 2015] Fu, Z.; Abou-Samra, A.B.; Zhang, R. A lipasin/Angptl8 monoclonal antibody lowers mouse serum triglycerides involving increased postprandial activity of the cardiac lipoprotein lipase (2015), Sci. Rep., 5, 18502 .